OptFlux repository model iMA871: Benzoylamine degradation
Organism: an organism that the file does not name
1 reaction and 6 genes.

- H2O_H2O + Oxygen_O2 + Benzoylamine ⇌ NH3_H3N + Benzaldehyde_C7H6O + Hydrogen peroxide_H2O2 in the cytoplasm. Amine oxidase (AO-I and AO-II) (EC 1.4.3.6), encoded by ((((g37354 or g54408) or g45789) or g120706) or g57198) or g204355.